Pathway figure: BMP signaling represents a fundamental signaling profile in periosteal effects
Paper: Periosteum Containing Implicit Stem Cells: A Progressive Source of Inspiration for Bone Tissue Regeneration. Xinyuan Zhang, et al. Int J Mol Sci. 2024 Feb;25(4). PMC10889827, F1
Candidate Homo sapiens genes, from OCR of the figure and alias matching: PTH, WNT3A, BMP2, BMP6, BMP4

Caption: BMP signaling represents a fundamental signaling profile in periosteal effects. BMP2 signaling is proposed to function downstream of PTH and the canonical Wnt signaling pathway during bone growth and fracture repair. During bone formation and fracture healing, BMP2 signaling specifically acts on PDPCs (blue pathway). After ligand binding, phosphorylated (P) BMPR-II helps to phosphorylate BMPR-I. Activated BMPR-I recruits and phosphorylates pathway-specific receptor activated Smads (Smad1/5/8), which can form trimers with Smad4 and translocate into the nucleus. Inside the nucleus, the Smad trimerization recruits and/or integrates with cell type specific transcription factors and then regulates target gene expression. Thereby, BMP2 signaling increases periosteal osteogenesis and chondrogenesis. When PDCs respond to mechanical stretch, the expressions of BMP2 and BMP4 increase, while BMP6 expression is suppressed. BMP-6, in turn, induces the expressions of IL1β and IL6, which promote osteoclast differentiation through the RANKL-dependent pathway (green pathway). In this way, PDCs sense mechanical stress and promote osteogenesis but decrease osteoclastogenesis. PTH: parathyroid hormone; SOST-ab: sclerostin neutralizing antibody; BMP: bone morphogenetic protein; BMPR-I: type I BMP receptor; BMPR-II: type II BMP receptor; RANKL: receptor activator of nuclear factor κ-B ligand; RANK: receptor activator of nuclear factor κ-B; P: phosphorylation
